# Genetic recurrent myoglobinuria
Organism: Homo sapiens
Source: DisGeNet, disease

Members (2):
- LPIN1, PTGS1